Relations of Homo sapiens LINC02259 in Comparative Toxicogenomics Database, through Pathway Commons

LINC02259 is affected by Aflatoxin B2 alpha [PMID 30157460].